Curated chemical-gene interactions, Comparative Toxicogenomics Database
Organism: Mus musculus

Effects on cell and tissue processes:
- the compound results in decreased aerobic respiration, in Mitochondria, Liver (PMID 26358042)
- the compound results in decreased ATP generation from ADP, in Mitochondria, Liver (PMID 26358042)
- the compound inhibits the reaction [carboxyatractyloside results in decreased positive regulation of mitochondrial depolarization], in Mitochondria, Liver (PMID 26358042)
- the compound promotes the reaction [Adenosine Diphosphate results in increased positive regulation of mitochondrial depolarization], in Mitochondria, Liver (PMID 26358042)

Compound: itaconic acid (MeSH C005229)
